Organism: Homo sapiens

Complexes listed under this subunit:
- [this subunit] x2 [PDB; PDB:7eq2]
- HT_SC_Cluster344: RAB19, RABIF, [this subunit], RAB1B, RAB18 [Compleat]
- [this subunit], BECN1, ATG14, PIK3C3, PIK3R4 [PDB; PDB:9mhg, PDB:9mhh, PDB:9mhf]

Subunit: RAB1A